A KEGG ortholog group

## Functional classification
* KEGG Orthology (KO) > Not Included in Pathway or Brite > Unclassified: metabolism > Enzymes with EC numbers

Name of this ortholog: O-methyltransferase
KEGG ortholog K05303
EC: 2.1.1.-
